EC 6.3.2.B11: beta-citrylglutamate synthase (BRENDA)
Reaction: ATP + citrate + L-glutamate = ADP + phosphate + N-citryl-L-glutamate
Class: Ligases > Forming carbon-nitrogen bonds > Acid—amino-acid ligases (peptide synthases)
Synonyms: N-acetylaspartylglutamate synthase, NAAG synthetase B, NAAGS B, RIMKLB

Protein:
- Rimklb (Q80WS1); Mus musculus [Collard 2010]

Natural substrates and products:
- ATP + citrate + L-glutamate -> ADP + phosphate + N-citryl-L-glutamate (the enzyme is involved in the biosynthesis of the dipeptide N-citryl-L-glutamate, an abundant neuropeptide in the immature mammalian brain and in the testis); Mus musculus [Collard 2010]

Substrates and products:
- ATP + citrate + L-glutamate -> ADP + phosphate + N-citryl-L-glutamate (Vmax/Km for the synthesis of beta-citrylglutamate is 4fold higher than the Vmax/Km value for the synthesis of N-acetylaspartyl-glutamate); Mus musculus [Collard 2010]

KM:
- 0.0096 mM for ATP (pH 8.0, 30°C); Mus musculus [Collard 2010]
- 0.73 mM for L-glutamate (pH 8.0, 30°C); Mus musculus [Collard 2010]
- 1.24 mM for citrate (pH 8.0, 30°C); Mus musculus [Collard 2010]

kcat:
- from the Vmax, kcat values of 3 and 1.5/s are calculated for the beta-citrylglutamate synthase activity and and N-acetylaspartyl-glutamate synthase activity; Mus musculus [Collard 2010]

Function:
- physiological function (the enzyme is involved in the biosynthesis of the dipeptide N-citryl-L-glutamate, an abundant neuropeptide in the mammalian brain); Mus musculus [Collard 2010]

Source tissue:
- brain; Mus musculus [Collard 2010]
- central nervous system; Mus musculus [Collard 2010]
- placenta; Mus musculus [Collard 2010]
- testis; Mus musculus [Collard 2010]

Molecular weight:
- 42000 Da (gel filtration); Mus musculus [Collard 2010]

pH optimum:
- 8.5 (synthesis of N-citryl-L-glutamate); Mus musculus [Collard 2010]

pH range:
- the rates for beta-citrylglutamate synthesis and N-acetylaspartyl-glutamate synthesis are similar between pH 7 and 8, but the beta-citrylglutamate synthetase is severalfold higher than the N-acetylaspartyl-glutamate synthetase activity at more alkaline pH; Mus musculus [Collard 2010]
- 7.5-9 (pH 7.5: about 40% of maximal activity, pH 9.0: about 95% of maximal activity, synthesis of N-citryl-L-glutamate); Mus musculus [Collard 2010]

Temperature optimum:
- 30 °C (assay at); Mus musculus [Collard 2010]

Cloning:
- produced it in Escherichia coli either unmodified or as a fusion protein with a poly-His tag at the C terminus. Extracts of cells expressing these recombinant proteins display N-acetylaspartylglutamate synthase activity; Mus musculus [Collard 2010]

Names used:
- N-acetylaspartylglutamate synthase (ambiguous); Mus musculus [Collard 2010]
- NAAG synthetase B; Mus musculus [Collard 2010]
- NAAGS B; Mus musculus [Collard 2010]
- RIMKLB; Mus musculus [Collard 2010]

References:
[Collard 2010] Collard, F.; Stroobant, V.; Lamosa, P.; Kapanda, C.N.; Lambert, D.M.; Muccioli, G.G.; Poupaert, J.H.; Opperdoes, F.; van Schaftingen, E. Molecular identification of N-acetylaspartylglutamate synthase and beta-citrylglutamate synthase (2010), J. Biol. Chem., 285, 29826-29833.